Reaction: 1D-myo-inositol hexakisphosphate + H(+) + phosphate = 1-diphospho-1D-myo-inositol 2,3,4,5,6-pentakisphosphate + H2O
Mass and charge balanced.

The same reaction in each source database:
- MetaCyc: 1D-myo-inositol 1-diphosphate 2,3,4,5,6-pentakisphosphate + H2O = phytate + phosphate + H+
- Rhea: 1-diphospho-1D-myo-inositol 2,3,4,5,6-pentakisphosphate + H2O = 1D-myo-inositol hexakisphosphate + phosphate + H(+)
- SABIO-RK: H2O + Diphospho-myo-inositol pentakisphosphate = Phosphate + myo-Inositol hexakisphosphate
- ModelSEED: H2O + 1-Diphosinositol pentakisphosphate = Phosphate + 2 H+ + Phytate

Names: RXN-10977.c; diphosphoinositol-polyphosphate diphosphatase
EC numbers: 3.6.1.52 (diphosphoinositol-polyphosphate diphosphatase)
Source identifiers: MetaCyc RXN-10977, Rhea 79723, SABIO-RK 14594, ModelSEED rxn21277
MetaNetX MNXR151197
